# Cdh17
Organism: Mus musculus
Protein name: Cadherin-17

Ligands in cell-cell communication lists:
1. Itgb1 (Integrin beta-1): listed by NicheNet v1; predicted